UMP biosynthesis via de novo pathway in Dehalococcoides mccartyi (strain ATCC BAA-2100 / JCM 16839 / KCTC 5957 / BAV1)

Class: Pyrimidine metabolism

Sub-pathway: (S)-dihydroorotate from bicarbonate
Step 2 of 3: Aspartate carbamoyltransferase catalytic subunit, gene pyrB (DehaBAV1_1009), UniProt A5FQE1, EC 2.1.3.2
  carbamoyl phosphate + L-aspartate = N-carbamoyl-L-aspartate + phosphate + H(+) [RHEA:20013]
  Function: Catalyzes the condensation of carbamoyl phosphate and aspartate to form carbamoyl aspartate and inorganic phosphate, the committed step in the de novo pyrimidine nucleotide biosynthesis pathway.
  Evidence for the pathway: by sequence model

Sub-pathway: UMP from orotate
Step 2 of 2: Orotidine 5'-phosphate decarboxylase, gene pyrF (DehaBAV1_0012), UniProt A5FP84, EC 4.1.1.23
  orotidine 5'-phosphate + H(+) = UMP + CO2 [RHEA:11596]
  Evidence for the pathway: by sequence model
